SNAPC2 (small nuclear RNA activating complex, polypeptide 2, 45kDa)
Signalling relations curated in SPIKE. Organism: Homo sapiens.

- Member of: SNAPc (complex)
- Interacts with: TBP (IP) [PMID 16713569]